Disease: Aromatase deficiency
KEGG disease H02020
Category: Endocrine and metabolic disease

Aromatase deficiency is a rare autosomal recessive syndrome, caused by mutations in CYP19A1 gene. Aromatase, encoded by the CYP19A1, catalyses the biosynthesis of estrogens. Due to estrogen deficiency, disorders of sex development and progressive virilization at puberty develop in females. In the males, prepubertal development is normal. Delayed epiphyseal closure, eunuchoid body habitus, osteopenia, and osteoporosis develop in both genders.

## Genes
* CYP19A1 (cytochrome P450 family 19 subfamily A member 1)

## Pathways
* Steroid hormone biosynthesis (hsa00140)

## Networks
* Steroid hormone biosynthesis (nt06019)

## Classification
* Human diseases in ICD-11 classification > 05 Endocrine, nutritional or metabolic diseases > Endocrine diseases > Certain disorders of puberty > 5A9Y  Other disorders of puberty
* Pathway-based classification of diseases > Lipid/glycolipid metabolism > nt06019  Steroid hormone biosynthesis

## Cross-references
* ICD-11: 5A9Y
* MeSH: C537436
* OMIM: 613546

## References
* Baykan EK et al. Aromatase deficiency, a rare syndrome: case report. J Clin Res Pediatr Endocrinol 5:129-32 (2013) doi:10.4274/Jcrpe.970
* Ito Y et al. Molecular basis of aromatase deficiency in an adult female with sexual infantilism and polycystic ovaries. Proc Natl Acad Sci U S A 90:11673-7 (1993) PMID:8265607
* Mullis PE et al. Aromatase deficiency in a female who is compound heterozygote for two new point mutations in the P450arom gene: impact of estrogens on hypergonadotropic hypogonadism, multicystic ovaries, and bone densitometry in childhood. J Clin Endocrinol Metab 82:1739-45 (1997) PMID:9177373
